Kinetic measurements of one enzymatic reaction
Homo sapiens: enzyme, AKT1S1 (Q96B36). Source: Quantification of the effect of amino acids on an integrated mTOR and insulin signaling pathway (PMID 19756306).
  - forward direction

Reaction: PRAS40p <-> Phosphate + PRAS40 (SABIO-RK)